IAP antagonists and NFKB signaling in osteoclast lineage cells
Anti-cancer IAP antagonists promote bone metastasis: a cautionary tale. Chang Yang, et al. J Bone Miner Metab. ;31(5):496-506. PMC3962044, F3

IAP antagonists and NF-κB signaling in osteoclast lineage cells. a NF-κB signaling in the absence of IAP antagonists. cIAP1/2 are required to activate classical NF-κB pathway (left side) downstream of TNFα, promoting cell survival. In the alternative NF-κB pathway (right side), NIK is eliminated by cIAP1/2-induced proteosomal degradation, keeping this pathway off in the absence of stimulating signals. b NF-κB signaling in the presence of IAP antagonists. The classical NF-κB pathway (left side) is critical for IAP antagonist-induced apoptosis. In the presence of IAP antagonists, cIAP1/2 are degraded and the IKK complex is transiently activated, resulting in a pulse of TNFα synthesis. In the absence of cIAP1/2, the new round of TNFα-initiated signaling leads to caspase activation and promotes cell death. The alternative NF-κB pathway (right side) is responsible for IAP antagonists-enhanced osteoclast differentiation. IAP antagonist-induced cIAP1/2 degradation stabilizes NIK, resulting in a sustained activation of the alternative pathway, and a promotion of osteoclastogenesis

Automatic matches of the figure's words to Homo sapiens gene names (unchecked): RIPK1, TRADD, TRAF2, TRAF3, RELB
